# Immunoglobulin Deficiency, Late-Onset
Organism: Homo sapiens
Source: DisGeNet, disease

Members (11):
CD19, CD81, CR2, ICOS, IKZF1, IL21, MS4A1, NFKB1, NFKB2, TNFRSF13B, TNFRSF13C